Organism: Homo sapiens

Complexes listed under this subunit:
I2FL84 x4, [this subunit] x4 [PDB; PDB:3wex]

Subunit: I2G9G1